An enzyme

[Reaction]
  UDP-alpha-D-galactose + N-acetyl-beta-D-glucosaminyl-R = UDP + beta-D-galactosyl-(1->3)-N-acetyl-beta-D-glucosaminyl-R

[Reactions in KEGG]
  UDP-alpha-D-galactose + N-Acetyl-beta-D-glucosaminyl-(1->3)-beta-D-galactosyl-(1->4)-beta-D-glucosyl-(1<->1)-ceramide <=> UDP + 1,3-beta-D-Galactosyl-N-acetyl-D-glucosaminyl-1,3-beta-D-galactosyl-1,4-D-glucosylceramide (R04610)
  UDP-D-galactose + Lc3Cer <=> UDP + Lc4Cer (R06006)
  UDP-alpha-D-galactose + N-Acetyl-beta-D-glucosaminide <=> UDP + 1,3-beta-D-Galactosyl-N-acetyl-D-glucosaminyl-R (R11714)

[Substrates]
  UDP-alpha-D-galactose; N-acetyl-beta-D-glucosaminyl-R

[Products]
  UDP; beta-D-galactosyl-(1->3)-N-acetyl-beta-D-glucosaminyl-R

[Pathways]
  Glycosphingolipid biosynthesis - lacto and neolacto series (map00601)
  Metabolic pathways (map01100)

Name of this enzyme: N-acetyl-beta-D-glucosaminide beta-(1,3)-galactosyltransferase
EC 2.4.1.86
Class: Transferases > Glycosyltransferases > Hexosyltransferases
Systematic name: UDP-alpha-D-galactose:N-acetyl-beta-D-glucosaminyl-R 3-beta-D-galactosyltransferase
Also called: B3GALT1 (gene name); uridine diphosphogalactose-acetyl-glucosaminylgalactosylglucosylceramide galactosyltransferase; GalT-4; UDP-galactose:N-acetyl-D-glucosaminyl-1,3-D-galactosyl-1,4-D-glucosylceramide beta-D-galactosyltransferase; UDP-galactose:N-acetyl-D-glucosaminyl-(1->3)-D-galactosyl-(1->4)-D-glucosylceramide 3-beta-D-galactosyltransferase; UDP-galactose:N-acetyl-beta-D-glucosaminyl-(1->3)-beta-D-galactosyl-(1->4)-beta-D-glucosylceramide 3-beta-D-galactosyltransferase; UDP-galactose:N-acetyl-beta-D-glucosaminyl-(1->3)-beta-D-galactosyl-(1->4)-beta-D-glucosyl(1<->1)ceramide 3-beta-D-galactosyltransferase; UDP-galactose:N-acetyl-beta-D-glucosaminyl-(1->3)-beta-D-galactosyl-(1->4)-beta-D-glucosyl-(1<->1)-ceramide 3-beta-D-galactosyltransferase; glucosaminylgalactosylglucosylceramide beta-galactosyltransferase; UDP-alpha-D-galactose:N-acetyl-beta-D-glucosaminyl-(1->3)-beta-D-galactosyl-(1->4)-beta-D-glucosyl-(1<->1)-ceramide 3-beta-D-galactosyltransferase

[Comment]
  The enzyme transfers galactose from UDP-alpha-D-galactose to the 3-position of substrates with a non-reducing terminal N-acetyl-beta-D-glucosamine (beta-GlcNAc) residue. It can act on both glycolipids and glycoproteins, generating a structure known as the type 1 histo-blood group antigen precursor.

[Orthologs]
  beta-1,3-galactosyltransferase 2 (B3GALT2, K07820): human B3GALT2
  beta-1,3-galactosyltransferase 1 (B3GALT1, K07819): human B3GALT1

[History]
  EC 2.4.1.86 created 1976, modified 2017

[References]
  Basu M and Basu S. Enzymatic synthesis of a tetraglycosylceramide by a galactosyltransferase from rabbit bone marrow. J Biol Chem 247:1489-95 (1972) PMID:4335001
  Basu M et al. Differential activities of glycolipid glycosyltransferases in Tay-Sachs disease: studies in cultured cells from cerebrum. Proc Natl Acad Sci U S A 76:4270-4 (1979) PMID:291963
  Amado M et al. A family of human beta3-galactosyltransferases. Characterization of four members of a UDP-galactose:beta-N-acetyl-glucosamine/beta-nacetyl-galactosamine beta-1,3-galactosyltransferase family. J Biol Chem 273:12770-8 (1998) PMID:9582303
  Amado M et al. Identification and characterization of large galactosyltransferase gene families: galactosyltransferases for all functions. Biochim Biophys Acta 1473:35-53 (1999) PMID:10580128
  Bardoni A et al. Differential expression of beta1,3galactosyltransferases in human colon cells derived from adenocarcinomas or normal mucosa. FEBS Lett 451:75-80 (1999) PMID:10356986
